Organism: Mus musculus
Source: CORUM
Purification: fluorescence microscopy;  electron microscopy
Reference: PMID 11950880

Subunits (2):
- Dmc1 (DNA meiotic recombinase 1): Meiotic recombination protein DMC1/LIM15 homolog
- Rad51 (RAD51 recombinase): DNA repair protein RAD51 homolog 1 

Complex: RAD51-DMC1 complex
Functions: DNA repair; reciprocal meiotic recombination; nucleus
